pagP
Escherichia coli K-12 MG1655, RegulonDB 14.5

Location: 656557-657117, forward strand
Promoter sequences: the transcription start is the capital letter

Genes in order:
1. pagP (b0622): Lipid A palmitoyltransferase

Transcription units:
- pagP, from promoter pagPp, start -31 from pagP, sequence attattctttatgttgggtctattaaggttatgttaattgtagctttgctatgctagtagTagatttttgataaatgtttt; activated by SlyA, PhoP-phosphorylated. Unrated evidence, PMID 31326704, 30013537, 30131361.
